EC 6.2.1.B11: carboxylic acid-CoA ligase (NDP-forming) (BRENDA) (part 2 of 2)
Reaction: NTP + a carboxylate + CoA = NDP + phosphate + an acyl-CoA

Protein in Methanocaldococcus jannaschii DSM 2661: MJ0590 (Q58010) [Musfeldt 2002]
Substrates and products in Methanocaldococcus jannaschii DSM 2661: ADP + phosphate + acetyl-CoA => ATP + acetate + CoA (the enzyme is specific for acetyl-CoA (100%) and butyryl-CoA (120%) but does not take phenylacetyl-CoA (0%). A significant rate of the reverse reaction direction, i.e., the ATP- and CoA-dependent conversion of acetate or butyrate to the corresponding CoA esters, can not be demonstrated) [Musfeldt 2002]; ADP + phosphate + butyryl-CoA -> ATP + butyrate + CoA (the enzyme is specific for acetyl-CoA (100%) and butyryl-CoA (120%) but does not take phenylacetyl-CoA (0%)) [Musfeldt 2002]

Protein in Candidatus Korarchaeum cryptofilum OPF8: Kcr_0198 (B1L3C9) [Weiße 2016a]

References:
[Musfeldt 2002] Musfeldt, M.; Schonheit, P. Novel type of ADP-forming acetyl coenzyme A synthetase in hyperthermophilic archaea: heterologous expression and characterization of isoenzymes from the sulfate reducer Archaeoglobus fulgidus and the methanogen Methanococcus jannaschii (2002), J. Bacteriol., 184, 636-644.
[Weiße 2016a] Weiße, R.H.; Faust, A.; Schmidt, M.; Schönheit, P.; Scheidig, A.J. Structure of NDP-forming Acetyl-CoA synthetase ACD1 reveals a large rearrangement for phosphoryl transfer (2016), Proc. Natl. Acad. Sci. USA, 113, E519-E528.